Organism: Homo sapiens

Regulation collected from pathway and interaction resources:
- VWF (von Willebrand factor) activates [this gene product] [BioGRID, CellTalkDB, Cellinker, Fantom5, HINT, HPRD, IntAct, Lit-BM-17, Ramilowski2015, SPIKE, STRING, Wang, connectomeDB2020, iTALK; PMID 12183630, 2690940, 7690774, 12087105, 19286885, 6336654, 15039442, 15665869, 24391089, 17145710]
- F2 (Prothrombin) acts on [this gene product] [CellTalkDB, Cellinker, EMBRACE, Fantom5, HINT, HPRD, Ramilowski2015, SPIKE, STRING, connectomeDB2020, iTALK; PMID 11024046, 2933256, 12855810, 12855811, 21555542, 24316004, 11, 17145710]
- F12 (Coagulation factor XII) acts on [this gene product] [BioGRID, CellTalkDB, Cellinker, Fantom5, HPRD, Lit-BM-17, Ramilowski2015, SPIKE, connectomeDB2020, iTALK; PMID 10801853, 19286885, 25241761, 16189514]
- F11 (Coagulation factor XI) acts on [this gene product] [CellTalkDB, Cellinker, Fantom5, HPRD, Ramilowski2015, connectomeDB2020, iTALK; PMID 11696542, 19286885]
- ADAM17 (Disintegrin and metalloproteinase domain-containing protein 17) inhibits [this gene product] [SIGNOR; PMID 25297919]
- KNG1 (Kininogen-1) acts on [this gene product] [CellTalkDB, Fantom5, HPRD, Ramilowski2015, connectomeDB2020, iTALK; PMID 9269768]
- THBS1 (Thrombospondin-1) acts on [this gene product] [Cellinker; PMID 19286885]
- TPST1 (Protein-tyrosine sulfotransferase 1) acts on [this gene product] [HPRD, HPRD-phos; PMID 7721887]
- Signalling regulators without a cited paper, each activates [this gene product]: ADAMTS13 [Wang]
- GATA1 (Erythroid transcription factor) induces transcription of [this gene product] [ExTRI, NTNU.Curated, SIGNOR; PMID 12724402, 17725493]
- ETV6 (Transcription factor ETV6) represses transcription of [this gene product] [ExTRI, GEREDB, NTNU.Curated; PMID 12739001]
- RUNX1 (Runt-related transcription factor 1) induces transcription of [this gene product] [SIGNOR, TRRUST, DoRothEA confidence D; PMID 17725493]
- hsa-miR-10a-5p targets the mRNA of [this gene product] [miRTarBase; PMID 27834869]
- hsa-miR-10b-5p targets the mRNA of [this gene product] [miRTarBase; PMID 27834869]
- Sulfation at Tyr292 by TPST1 [HPRD; PMID 7721887]
- Sulfation at Tyr294 by TPST1 [HPRD; PMID 7721887]
- Sulfation at Tyr295 by TPST1 [HPRD; PMID 7721887]
- Cleavage at Val466 by ADAM17 [SIGNOR; PMID 25297919]
- Binding partners, no direction known: CTSG [HPRD, SPIKE; PMID 8400294, 16189514]; FLNA [BioGRID, HINT, HPRD, Lit-BM-17; PMID 11700320, 16293600, 25241761]; FLNB [HPRD, Lit-BM-17; PMID 9651345]; [this gene product] [HINT, HPRD; PMID 12087105, 12183630, 14993663, 24391089]; GP1BB [HINT, IntAct, Lit-BM-17, MPPI, Wang; PMID 18674540, 9325245, 18789323]; GP5 [HPRD, Wang; PMID 1730602]; GP9 [HINT, HPRD, IntAct, Lit-BM-17, Wang; PMID 1730602, 18674540, 2436691, 29187380, 18789323]; OSGEP [HPRD, SPIKE; PMID 9092683, 16189514]; YWHAZ [BioGRID, HINT, HPRD, Lit-BM-17; PMID 22754302, 10627461, 10887121, 18299448, 19558434, 8631758, 9454760, 9425086]

Intercellular roles and location: adhesion, cell adhesion, cell surface, cell surface ligand, extracellular, intracellular, ligand, matrix adhesion, plasma membrane, plasma membrane transmembrane, receptor, transmembrane

Target: GP1BA
Identifier: P07359
Protein name: Platelet glycoprotein Ib alpha chain